NEK6 (NIMA (never in mitosis gene a)-related kinase 6)
Signalling relations curated in SPIKE. Organism: Homo sapiens.

Interacts with: GCN1 (IP) [PMID 17353931]; KDELR1 (Y2H) [PMID 17145710, 17353931]; NSF (Y2H) [PMID 17145710]; SURF4 (Y2H) [PMID 17145710]; PCID2 (Y2H) [PMID 17145710, 17353931]; DYNLL1 (Y2H) [PMID 17145710, 17353931]; SLC3A2 (Y2H) [PMID 17145710]; HACD3 (Y2H) [PMID 17145710, 17353931]; SLC1A5 (Y2H) [PMID 17145710, 17353931]; IPO4 (Y2H) [PMID 17145710, 17353931]; COPG2 (Y2H) [PMID 17145710]; SMC3 (IP) [PMID 17353931]; TNPO3 (Y2H) [PMID 17145710]; CCAR2 (Y2H) [PMID 17145710, 17353931]; NEK9 (Y2H) [PMID 17145710, 17353931]; MYO1A (Y2H) [PMID 17145710]; DNAAF5 (Y2H) [PMID 17145710]; CCDC85B (Y2H) [PMID 16189514]; EML4 (Y2H) [PMID 17145710, 17353931]; MCM7 (Y2H) [PMID 17145710, 17353931]; PSMD2 (Y2H) [PMID 17145710, 17353931]; NECAB2 (IP) [PMID 16189514, 16713569]; RBL1 (Y2H) [PMID 17145710]; LRPPRC (Y2H) [PMID 17145710, 17353931]; EML2 (Y2H) [PMID 17145710, 17353931]
Interacts with: USP9X (IP) [PMID 17353931]; NEK7 (Y2H) [PMID 17145710, 17353931]; UCK2 (Y2H) [PMID 17145710]; WEE1 (Y2H) [PMID 17145710]; PIN1 (Y2H) [PMID 17145710]; RUVBL2 (Y2H) [PMID 17145710, 17353931]; AHSA1 (Y2H) [PMID 17145710]; EML3 (Y2H) [PMID 17145710, 17353931]; XPO5 (Y2H) [PMID 17145710, 17353931]; MYO1C (Y2H) [PMID 17145710, 17353931]; MTHFD1L (Y2H) [PMID 17145710]; NUP93 (Y2H) [PMID 17145710, 17353931]; CDC37 (Y2H) [PMID 17145710, 17353931]; FANCI (Y2H) [PMID 17145710, 17353931]